Curated chemical-gene interactions, Comparative Toxicogenomics Database
Organism: Danio rerio

The compound results in increased expression of mRNA:
- slc11a2, slc40a1 (PMID 18987288)

Interactions in context:
- [Copper Sulfate co-treated with the compound] results in increased expression of ATP7A mRNA (PMID 18987288)
- [Copper Sulfate co-treated with the compound] results in increased expression of MT2 mRNA (PMID 18987288)
- [Copper Sulfate co-treated with the compound] results in increased expression of SLC11A2 mRNA (PMID 18987288)
- [Copper Sulfate co-treated with the compound] results in increased expression of SLC31A1 mRNA (PMID 18987288)
- the compound inhibits the reaction [Copper Sulfate results in decreased expression of SLC31A1 protein] (PMID 18987288)
- [Copper Sulfate co-treated with the compound] results in increased expression of SLC40A1 mRNA (PMID 18987288)

Compound: Iron, Dietary (MeSH D019266)
